# EP26
Type: synthetic organic

Targets:
1. epidermal growth factor receptor [EGFR] (inhibitor, inhibition; pIC50 7.4; human; PMID 38739112)
2. programmed cell death 1 ligand 1 (inhibitor, binding; pKd 6.2; human; PMID 38739112)
3. programmed cell death 1 ligand 1 (inhibitor, binding; pKd 6.3; mouse; PMID 38739112)
4. programmed cell death 1 ligand 1 (inhibitor, inhibition; pIC50 5.8; human; PMID 38739112)